Pathway figure: Schematic representation showing that melatonin attenuates VSMC calcification through an AMPK/Drp1 signalling pathway
Paper: Melatonin attenuates vascular calcification by inhibiting mitochondria fission via an AMPK/Drp1 signalling pathway. Wei Ren Chen, et al. J Cell Mol Med. 2020 Jun;24(11):6043-6054. PMC7294128, F8
Candidate Homo sapiens genes, from OCR of the figure and alias matching: PRKAG2, PRKAA1, PRKAA2, PRKAB1, PRKAB2, PRKAG1, PRKAG3

Caption: Schematic representation showing that melatonin attenuates VSMC calcification through an AMPK/Drp1 signalling pathway. Melatonin activates AMPK expression, which in turn decreases Drp1 expression and, subsequently, inhibits mitochondrial fission. Suppression of mitochondrial fission reduces apoptosis, oxidative stress, inflammation and osteogenic differentiation. These effects subsequently inhibit VSMC calcification
